Curated chemical-gene interactions, Comparative Toxicogenomics Database
Organism: Rattus norvegicus

The compound affects the expression of mRNA:
- Acss2, Cyb5r3, Cyp4b1, Dhcr7, Ehhadh, Fasn, Psma1, Psmb3 (PMID 17719200)

The compound results in decreased expression of mRNA:
- Crot, Cyp1a2, Cyp4a3, Cyp4b1, Cyp7a1, Cyp8b1 (PMID 17719200)

The compound results in increased expression of mRNA:
- Cyp3a23-3a1, Cyp51 (PMID 17719200)
- Psmb5 (PMID 20213465)

The compound results in decreased expression of protein:
- Notch4, Tjp1 (PMID 20722969)

The compound results in increased activity of protein:
- Nr1i2 (PMID 27732639)

The compound results in decreased activity of protein:
- Pon1 (PMID 27378623)

Interactions in context:
- [Saquinavir co-treated with Nicotine co-treated with the compound] results in decreased expression of NOTCH4 protein (PMID 20722969)
- Vitamin E inhibits the reaction [[Nicotine co-treated with the compound co-treated with Saquinavir] results in decreased expression of NOTCH4 protein] (PMID 20722969)
- [Saquinavir co-treated with Nicotine co-treated with the compound] results in decreased expression of TJP1 protein (PMID 20722969)
- Vitamin E inhibits the reaction [[Nicotine co-treated with the compound co-treated with Saquinavir] results in decreased expression of TJP1 protein] (PMID 20722969)

Effects on cell and tissue processes:
- the compound inhibits the reaction [4-hydroxy-2-nonenal results in increased cell death], in Hippocampus, Neurons, Cells, Cultured (PMID 12387358)
- the compound results in increased cholesterol biosynthetic process, in Plasma (PMID 27378623)
- the compound results in increased detection of oxidative stress, in Liver (PMID 24486436)
- [Nicotine co-treated with the compound co-treated with Nicotine] results in increased response to oxidative stress, in Endothelial Cells (PMID 20722969)
- the compound results in increased response to oxidative stress, in Endothelial Cells (PMID 20722969)
- Vitamin E inhibits the reaction [the compound results in increased response to oxidative stress], in Endothelial Cells (PMID 20722969)
- the compound affects response to xenobiotic stimulus, in Microsomes, Liver (PMID 39643151)
- [the compound affects response to xenobiotic stimulus] which affects the metabolism of Rivaroxaban, in Microsomes, Liver (PMID 39643151)
- the compound results in increased triglyceride biosynthetic process, in Plasma (PMID 27378623)

Compound: Ritonavir (MeSH D019438)
